Fosfomycin biosynthesis in Pseudomonas syringae

Class: Antibiotic biosynthesis

Member: (S)-2-hydroxypropylphosphonic acid epoxidase, gene hppE, UniProt Q9JN69, EC 1.11.1.23
  (S)-2-hydroxypropylphosphonate + H2O2 = (1R,2S)-epoxypropylphosphonate + 2 H2O [RHEA:10808] PMID:18656958
  Cofactors: Fe(2+)
  Evidence for the pathway: curator inference (PMID:18656958)
